Endosulfan
Chrysemys picta, Comparative Toxicogenomics Database, MeSH D004726

Interactions in context:
- Endosulfan inhibits the reaction [[6-fluorotestosterone co-treated with Norgestrel] binds to and results in increased activity of AR protein] (PMID 33049310)
- Endosulfan binds to and results in increased activity of ESR1 protein (PMID 33049310)
